Kanamycin
Homo sapiens, Comparative Toxicogenomics Database, MeSH D007612

Kanamycin results in decreased activity of protein:
- ABCC4 (PMID 39023798)

Kanamycin results in increased expression of protein:
- CD86 (PMID 19665512)

Effects on cell and tissue processes:
- [sodium arsenite affects carbohydrate metabolic process] which results in increased abundance of Kanamycin, in Hep G2 Cells (PMID 38734222)
